Folate Metabolism in Escherichia coli B str. REL606
Subsystem of iECB_1328, a genome-scale metabolic model of Escherichia coli B str. REL606. It holds 9 reactions and 10 genes.

1. Glycolaldehyde dehydrogenase, EC 1.2.1.21
   Glycolaldehyde + H2O + Nicotinamide adenine dinucleotide => Glycolate + 2 H+ + Nicotinamide adenine dinucleotide - reduced  (cytosol)
   Genes: aldA
   Rhea 20004, 20002; KEGG R01333; MetaNetX MNXR100060

2. Aminomethyltransferase, EC 2.1.2.10
   5-Formyltetrahydrofolate + H+ => H2O + 5,10-Methenyltetrahydrofolate  (cytosol)
   Genes: ygfA
   Rhea 34770, 34769; KEGG R02300; MetaNetX MNXR99614

3. Methenyltetrahydrofolate cyclohydrolase, EC 3.5.4.9, 1.5.1.15
   H2O + 5,10-Methenyltetrahydrofolate <=> 10-Formyltetrahydrofolate + H+  (cytosol)
   Genes: folD
   Rhea 23701, 23700; KEGG R01655; MetaNetX MNXR101748

4. Formyltetrahydrofolate deformylase, EC 3.5.1.10
   10-Formyltetrahydrofolate + H2O => Formate + H+ + 5,6,7,8-Tetrahydrofolate  (cytosol)
   Genes: purU
   Rhea 19833, 19835; KEGG R00944; MetaNetX MNXR99669

5. Formate-tetrahydrofolate ligase, EC 6.3.4.3
   ATP + Formate + 5,6,7,8-Tetrahydrofolate => 10-Formyltetrahydrofolate + ADP + Phosphate  (cytosol)
   Rhea 20221, 20223; KEGG R00943; MetaNetX MNXR99672

6. Glycine Cleavage System, EC 1.4.4.2, 1.8.1.4, 2.1.2.10
   Glycine + Nicotinamide adenine dinucleotide + 5,6,7,8-Tetrahydrofolate => CO2 + 5,10-Methylenetetrahydrofolate + Nicotinamide adenine dinucleotide - reduced + Ammonium  (cytosol)
   Genes: gcvH and gcvP and gcvT and lpdA
   Rhea 27760, 27759; KEGG R01221; MetaNetX MNXR100330

7. Methylenetetrahydrofolate dehydrogenase (NADP), EC 1.5.1.5
   5,10-Methylenetetrahydrofolate + Nicotinamide adenine dinucleotide phosphate <=> 5,10-Methenyltetrahydrofolate + Nicotinamide adenine dinucleotide phosphate - reduced  (cytosol)
   Genes: folD
   Rhea 22814, 22813; KEGG R01220; MetaNetX MNXR101749

8. Tetrahydrofolate aminomethyltransferase, EC 2.1.2.10
   H2O + 5,10-Methenyltetrahydrofolate => 5-Formyltetrahydrofolate + H+  (cytosol)
   Genes: glyA
   Rhea 34770, 34769; KEGG R02300; MetaNetX MNXR99614

9. 5,10-methylenetetrahydrofolate reductase (NADH), EC 1.5.1.20
   2 H+ + 5,10-Methylenetetrahydrofolate + Nicotinamide adenine dinucleotide - reduced => 5-Methyltetrahydrofolate + Nicotinamide adenine dinucleotide  (cytosol)
   Genes: metF
   Rhea 19822, 19823; KEGG R07168; MetaNetX MNXR101751

Genes: ygfA, purU, aldA, gcvH, gcvP, gcvT, lpdA, folD, metF, glyA